Relations of Homo sapiens DDB1 in Comparative Toxicogenomics Database, through Pathway Commons
This database curates links between chemicals and genes. Its gene-to-gene pairs are inferred by rule, often only because both genes are linked to the same chemical, so the cited papers may not show a direct effect.

DDB1 is affected by Arsenic [PMID 35994080]; Arsenic Trioxide [PMID 25419056]; Delta(9)-tetrahydrocannabinol [PMID 16039398, 18454173, 29691375]; Nicotine [PMID 16949557]; Nutlin-3 [PMID 16439677]; aflatoxin B1 [PMID 27153756]; antimony trichloride [PMID 20509621]; benzo[a]pyrene [PMID 32717239]; benzo[a]pyrene diol epoxide I [PMID 20382639]; bisphenol A [PMID 31601247, 34186270]; cadmium atom [PMID 35301059]; cadmium dichloride [PMID 26472689]; carbamazepine [PMID 25979313]; carbonyl cyanide p-trifluoromethoxyphenylhydrazone [PMID 16039398]; crocidolite asbestos [PMID 29523930]; diazinon [PMID 22964155]; diethylstilbestrol [PMID 36621641]; doxorubicin [PMID 29803840, 36634904]; fulvestrant [PMID 31601247]; ivermectin [PMID 32959892]; ketoconazole [PMID 36621641]; lenalidomide; lipopolysaccharide [PMID 22777745]; methylarsonous acid [PMID 19382146]; oxaliplatin [PMID 17762391].
DDB1 is affected by paracetamol [PMID 21420995, 33387578]; perfluorooctanoic acid [PMID 26879310]; ribonucleotide; sodium arsenite [PMID 19382146]; usnic acid [PMID 22777745]; zinc pyrithione [PMID 21424779].
DDB1 is in a complex with CRBN [PMID 14681455, 20223979, 25108355, 34553266, 35101445].